Ebi3 (MGI:MGI:1354171)
GO-CAM causal activity model. Organism: Mus musculus.

Annotated activities:
- Ebi3 has interleukin-27 receptor binding [direct assay: PMID 12121660]
- Ebi3 has protein binding; input Il27ra [physical interaction: PMID 12121660]
- Ebi3 has protein binding; input Il27 [physical interaction: PMID 12121660]